# Pitpnb, phosphatidylinositol transfer protein, beta (Rattus norvegicus)

Lipid-related gene in the LIPID MAPS Proteome Database (LMP012864). Gene ID 114561. UniProt P53812.

Alternate names: phosphatidylinositol transfer protein beta isoform; PI-TP-beta; ptdInsTP beta; ptdIns transfer protein beta; phosphotidylinositol transfer protein, beta;
Map Location: 12q16
Summary: complements a yeast sec14 mutation; may act as a phosphotidylinositol transfer protein [RGD, Feb 2006]
Function: Catalyzes the transfer of PtdIns and phosphatidylcholine between membranes.
Ptm: Constitutive phosphorylation of Ser-262 has no effect on phospholipid transfer activity but is required for Golgi targeting
Similarity: Belongs to the PtdIns transfer protein family. PI transfer class I subfamily
Subcellular Location: Cytoplasm . Golgi apparatus .
Tissue Specificity: Expressed abundantly in brain, kidney, liver, and lung, but in a lesser amount in testis.
GO function: lipid binding (IEA); phosphatidylinositol transporter activity (IMP)
GO process: phospholipid transport (IMP)
GO component: Golgi apparatus (IEA)
Domains: Phosphatidylinositol transfer protein; START-like domain